A lipid-related gene of Rattus norvegicus (LIPID MAPS Proteome Database).

EC Number: 1.1.1.2
Summary: enzyme that catalyzes the NADPH-dependent reduction of 3-deoxyglucosone; important for detoxifying 3-deoxyglucosone when it is formed through the Maillard reaction in vivo [RGD, Feb 2006]
Catalytic Activity: An alcohol + NADP(+) = an aldehyde + NADPH.
Function: Catalyzes the NADPH-dependent reduction of a variety of aromatic and aliphatic aldehydes to their corresponding alcohols. Catalyzes the reduction of mevaldate to mevalonic acid and of glyceraldehyde to glycerol. Has broad substrate specificity. Plays a role in the activation of procarcinogens, such as polycyclic aromatic hydrocarbon trans-dihydrodiols, and in the metabolism of various xenobiotics and drugs (By similarity). Catalyzes the NADPH-dependent reduction of 3-deoxyglucosone (3-DG)
Similarity: Belongs to the aldo/keto reductase family
Subunit: Monomer
KEGG pathways: Degradation of aromatic compounds; Glucuronate pathway (uronate pathway); Glycerolipid metabolism; Glycolysis / Gluconeogenesis; Metabolic pathways; Pentose and glucuronate interconversions
GO function: alcohol dehydrogenase (NADP+) activity (IEA); L-glucuronate reductase activity (IEA)
GO process: aldehyde catabolic process (IEA); D-glucuronate catabolic process (IEA); L-ascorbic acid biosynthetic process (IEA)
GO component: apical plasma membrane (IEA); cytosol (IEA); extracellular space (IEA); extracellular vesicular exosome (IEA)
Domains: Aldo/keto reductase; Aldo/keto reductase subgroup; Aldo/keto reductase, conserved site; NADP-dependent oxidoreductase domain

Name of this entry: Akr1a1, aldo-keto reductase family 1, member A1 (aldehyde reductase) (Rattus norvegicus).